Cr2: innate immunity interactions
Curated in InnateDB. Organism: Mus musculus.

Complex of 3 interactors (physical association; Cr2 dna). chromatin immunoprecipitation assay, B cell, spleen, PMID 17513763
Complex of 3 interactors (physical association; Cr2 dna). chromatin immunoprecipitation assay, spleen, PMID 17513763; chromatin immunoprecipitation assay, b cell, spleen, PMID 17140663
Complex of 3 interactors (physical association; Cr2 dna). unspecified method, PMID 11907091; chromatin immunoprecipitation assay, spleen, PMID 17513763; electrophoretic mobility shift assay, B cell, lymphoma cell line, PMID 11907091; chromatin immunoprecipitation assay, b cell, spleen, PMID 17140663